An enzyme class
Reactions measured:
- (3-Indolyl)-glycerol phosphate <-> D-Glyceraldehyde 3-phosphate + Indole

EC 4.1.2.8, indole-3-glycerol-phosphate lyase (SABIO-RK enzyme)
Other names: (1S,2R)-1-C-(indol-3-yl)glycerol-3-phosphate D-glyceraldehyde-3-phosphate-lyase (indole-forming); tryptophan synthase alpha; TSA; indoleglycerolphosphate aldolase; indole glycerol phosphate hydrolase; indole synthase; indole-3-glycerolphosphate D-glyceraldehyde-3-phosphate-lyase; indole-3-glycerol phosphate lyase; IGL; BX1; (1S,2R)-1-C-(indol-3-yl)glycerol 3-phosphate D-glyceraldehyde-3-phosphate-lyase
Class: Lyases > Carbon-carbon lyases > Aldehyde-lyases